Relations of Homo sapiens GLT1D1 in Comparative Toxicogenomics Database, through Pathway Commons
Gene-to-gene relations here were derived automatically, often by joining two papers through a shared chemical. They need not mean that one gene acts on the other.

GLT1D1 has its expression controlled by NOG [PMID 27188386].
GLT1D1 is affected by 17beta-estradiol [PMID 22217510]; Aflatoxin B2 alpha [PMID 30157460]; Resveratrol [PMID 23557933]; S-(1,2-dichlorovinyl)-L-cysteine [PMID 35811015]; all-trans-retinoic acid [PMID 23724009]; atrazine [PMID 22378314]; benzo[a]pyrene [PMID 20064835, 27901495]; benzo[e]pyrene [PMID 30157460]; bisphenol A [PMID 31601247]; dorsomorphin [PMID 27188386]; fonofos [PMID 22847954]; methapyrilene [PMID 30157460]; methylmercury chloride [PMID 28001369]; nickel atom [PMID 23195993]; norethisterone acetate [PMID 22217510]; ozone [PMID 35430440]; paracetamol [PMID 21420995]; parathion [PMID 22847954]; phenobarbital [PMID 19084549]; progesterone [PMID 21540246]; terbufos [PMID 22847954]; trichostatin A [PMID 24935251, 26272509, 27188386]; valproic acid [PMID 25979313, 26272509, 27188386]; vorinostat [PMID 27188386].